Ribonucleotide reductase subunit M2 mediates the mTOR pathway to recruit furin endoprotease and promote maturation of dengue virus
Ribonucleotide reductase subunit M2 mediates the mTOR pathway to recruit furin endoprotease and promote maturation of dengue virus. Bouchra Kitab, et al. iScience. 2025 Dec 19;28(12). PMC12670889, F6

Schematic illustration of the mechanism underlying RRM2 regulation of furin protein levels and DENV maturationTreatment with RRM2 siRNA increased intracellular DENV RNA levels and promoted furin protein degradation through an mTOR/4E-BP1-dependent pathway, leading to elevated levels of uncleaved prM protein in DENV particles and hindering viral maturation. In contrast, DENV infection induced colocalization and interaction between RRM2 and furin in cells, and RRM2 overexpression, which enhanced furin stability. Created using Biorender.com

Candidate Homo sapiens genes, from OCR of the figure and alias matching: RRM2, MTOR, FURIN
Candidate Mus musculus genes, from OCR of the figure and alias matching: Rrm2, Mtor, Furin
